Ascorbate and aldarate metabolism and Inositol phosphate metabolism in Kluyveromyces lactis NRRL Y-1140
Subsystem of OptFlux repository model iOD907, a genome-scale metabolic model of Kluyveromyces lactis NRRL Y-1140. It holds 1 reaction and 1 gene.

- C00137 myo-Inositol + C00007 Oxygen => C00191 D-Glucuronate + C00001 H2O in the cytoplasmic. R01184 C3 (myo-Inositol+Oxygen=>D-Glucuronate+H2O) (EC 1.13.99.1), encoded by MIOX1_KLULA_KLLA0E10737g. KEGG R01184.